Ubiquinone biosynthesis in Syntrophotalea carbinolica (strain DSM 2380 / NBRC 103641 / GraBd1) (Pelobacter carbinolicus)

Class: Cofactor biosynthesis

Member: Ubiquinone/menaquinone biosynthesis C-methyltransferase UbiE, gene ubiE (Pcar_2359), UniProt Q3A209, EC 2.1.1.163, 2.1.1.201
  a 2-demethylmenaquinol + S-adenosyl-L-methionine = a menaquinol + S-adenosyl-L-homocysteine + H(+) [RHEA:42640]
  a 2-methoxy-6-(all-trans-polyprenyl)benzene-1,4-diol + S-adenosyl-L-methionine = a 5-methoxy-2-methyl-3-(all-trans-polyprenyl)benzene-1,4-diol + S-adenosyl-L-homocysteine + H(+) [RHEA:28286]
  Evidence for the pathway: by sequence model
